Regulon: Bpro_5109 regulon
Species: Verminephrobacter eiseniae EF01-2
Database: RegPrecise 3
Biological process: Sugar utilization
Regulator family: LacI
Regulator locus tag: Veis_4515
Regulog: Bpro_5109 - Comamonadaceae
Regulator type: Transcription factor
Regulation mode: repressor
Size: 9 genes in 1 operons
Method: comparative genomics reconstruction; positions are relative to the first gene's start codon

Regulated operons:
- Bpro_5109-Veis_4516-Veis_4517-Veis_4518-Veis_4519-Veis_4520-Veis_4521-Veis_4522-Veis_4523. Site: AAATGACTACGAATACATTT at -34 (score 5.8). Genes: Bpro_5109 (Veis_4515): Predicted transcriptional regulator, LacI family; Veis_4516: Predicted sugar ABC transporter, substrate-binding protein; Veis_4517: Predicted sugar ABC transporter, permease protein 1; Veis_4518: Predicted sugar ABC transporter, permease protein 2; Veis_4519: Predicted oxidoreductase; Veis_4520: Predicted dehydrogenase; Veis_4521: Predicted sugar ABC transporter, ATP-binding protein; Veis_4522: Putative membrane protein; Veis_4523: Putative dehydratase.
